Pathway: gluconeogenesis
Organism: Shewanella baltica (strain OS195)

Class: Carbohydrate biosynthesis

Member: Fructose-1,6-bisphosphatase class 1, gene fbp (Sbal195_3844), UniProt A9L375, EC 3.1.3.11
  beta-D-fructose 1,6-bisphosphate + H2O = beta-D-fructose 6-phosphate + phosphate [RHEA:11064]
  Cofactors: Mg(2+)
  Location: Cytoplasm
  Evidence for the pathway: by sequence model
Member: Phosphoenolpyruvate carboxykinase (ATP), gene pckA (Sbal195_0149), UniProt A9KVC7, EC 4.1.1.49
  oxaloacetate + ATP = phosphoenolpyruvate + ADP + CO2 [RHEA:18617]
  Cofactors: Mn(2+)
  Location: Cytoplasm
  Evidence for the pathway: by sequence model
Member: Glucose-6-phosphate isomerase, gene pgi (Sbal195_1144), UniProt A9L4T5, EC 5.3.1.9
  alpha-D-glucose 6-phosphate = beta-D-fructose 6-phosphate [RHEA:11816]
  Location: Cytoplasm
  Evidence for the pathway: by sequence model
Member: Triosephosphate isomerase, gene tpiA (Sbal195_3421), UniProt A9KZX5, EC 5.3.1.1
  D-glyceraldehyde 3-phosphate = dihydroxyacetone phosphate [RHEA:18585]
  Location: Cytoplasm
  Function: Involved in the gluconeogenesis. Catalyzes stereospecifically the conversion of dihydroxyacetone phosphate (DHAP) to D-glyceraldehyde-3-phosphate (G3P).
  Evidence for the pathway: by sequence model
